# HexR regulon

Organism: Vibrio salmonicida LFI1238
Source: RegPrecise 3
Regulator type: Transcription factor
Regulation mode: repressor (activator)
Size: 22 genes in 15 operons
Method: comparative genomics reconstruction; positions are relative to the first gene's start codon

Regulated operons:
- ptsH-ptsI-crr. Site: TGTAAAATAATTACA at -205 (score 5.2). Genes: ptsH (VSAL_I2357): Phosphocarrier protein of PTS system; ptsI (VSAL_I2358): Phosphoenolpyruvate-protein phosphotransferase of PTS system (EC 2.7.3.9); crr (VSAL_I2359): PTS system, glucose-specific IIA component (EC 2.7.1.69).
- gpmM. Site: TGTAGTAAAATTACA at -45 (score 5.4). Genes: gpmM (VSAL_I3050): 2,3-bisphosphoglycerate-independent phosphoglycerate mutase (EC 5.4.2.1).
- ppc. Sites: TGAAATAAATTTACA at -175 (score 4.7); TGTAATAAAATTACA at -30 (score 5.6). Genes: ppc (VSAL_I2754): Phosphoenolpyruvate carboxylase (EC 4.1.1.31).
- aceB-aceA. Site: TGTAATTTTATTACG at -295 (score 5.4). Genes: aceB (VSAL_I2439): Malate synthase (EC 2.3.3.9); aceA (VSAL_I2438): Isocitrate lyase (EC 4.1.3.1).
- ygaW. Sites: TGAAATTAAATTACG at -275 (score 5.1); TGTAAATTTACTACA at -213 (score 5). Genes: ygaW (VSAL_I1909): Putative inner membrane protein.
- pepD. Sites: TGAAACTTTATTACA at -272 (score 4.6); CGTAACTAAATAACG at -198 (score 4.1). Genes: pepD (VSAL_I0973): Aminoacyl-histidine dipeptidase (Peptidase D) (EC 3.4.13.3).
- focA. Sites: TGAAATTAAATTACA at -357 (score 5.3); TGTCATTTTATTTCA at -306 (score 4.5). Genes: focA (VSAL_I1956): Formate efflux transporter (TC 2.A.44 family).
- gapA. Site: TGTAATTTTACTACC at -63 (score 5.1). Genes: gapA (VSAL_I1849): NAD-dependent glyceraldehyde-3-phosphate dehydrogenase (EC 1.2.1.12).
- nirB-nirD. Sites: TGTAATAAAACTACG at -184 (score 5.2); CGTAATTGATCTACA at -77 (score 4.6). Genes: nirB (VSAL_I0798): Nitrite reductase [NAD(P)H] large subunit (EC 1.7.1.4); nirD (VSAL_I0797): Nitrite reductase [NAD(P)H] small subunit (EC 1.7.1.4).
- glgX. Site: GGTGATAAATTTACG at -147 (score 4). Genes: glgX (VSAL_II0232): Glycogen debranching enzyme (EC 3.2.1.-).
- mtlA-mtlD-mtlR. Sites: CGTAATAAAATTTCA at -422 (score 4.9); TGTAGTAAATTTTCA at -207 (score 4.6). Genes: mtlA (VSAL_I2813): PTS system, mannitol-specific IIC component (EC 2.7.1.69) / PTS system, mannitol-specific IIB component (EC 2.7.1.69) / PTS system, mannitol-specific IIA component (EC 2.7.1.69); mtlD (VSAL_I2814): Mannitol-1-phosphate 5-dehydrogenase (EC 1.1.1.17); mtlR (VSAL_I2815): Mannitol operon repressor.
- pntA-pntB. Site: TGTCATTTTATTACA at -87 (score 4.9). Genes: pntA (VSAL_II0623): NAD(P) transhydrogenase alpha subunit (EC 1.6.1.2); pntB (VSAL_II0624): NAD(P) transhydrogenase subunit beta (EC 1.6.1.2).
- grcA. Site: AGTAAGTTTACTACA at -235 (score 4.2). Genes: grcA (VSAL_I2553): Autonomous glycyl radical cofactor.
- tpiA. Site: TGTTATATTTTTACG at -52 (score 4.2). Genes: tpiA (VSAL_I0283): Triosephosphate isomerase (EC 5.3.1.1).
- hexR. Site: TGAAAATAAACCACA at -274 (score 4). Genes: hexR (VSAL_I2031): Central carbohydrate metabolism transcription regulator HexR, RpiR family.

Biological process: Central carbohydrate metabolism
Effector: 2-keto-3-deoxy-6-phosphogluconate
Regulator family: RpiR
Regulator locus tag: VSAL_I2031
Regulog: HexR - Vibrionales
